Relations between molecules in a Homo sapiens pathway from INOH.
These relations were computed from reaction records, so a cited paper may support only one of the underlying steps. Where INOH names a whole class, such as kinases, every member is listed, tested or not.

Each of CMP, CDP is consumed under control of CMPK1.
CMP is used to produce CDP.
CDP is used to produce ATP, CMP.
CMPK1 controls production of CDP, CMP.
ADP reacts with CDP.

Genes (1): CMPK1
Small molecules (4): ADP; ATP; CDP; CMP

Pathway: ATP + CMP = ADP + CDP ( Pyrimidine Nucleotides and Nucleosides metabolism )